EC 1.1.1.1: alcohol dehydrogenase (BRENDA) (part 14 of 39)

Cofactors (continued):
- NAD+; further papers [Ammendola 1995, Pennacchio 2008, Jelski 2008a, Jelski 2008c, Peng 2008, Zhao 2009, Staab 2008, Bergman 2008, Pal 2009, Miyawaki 2008, Cea 2009, Barzegar 2009, Jelski 2009, Pennacchio 2009, Carvalho 2009, Devi 2009, Haseba 2008, Kollock 2008, Yanai 2009, Giordano 2003, Giordano 2004, Suwannarangsee 2012, Kawano 2011, Zhou 2013, Cederlund 2011]
- NAD+; further papers [Orywal 2011, Kube 2006, Wang 2011, Giersberg 2012, Komatsu 2011, Pennacchio 2013b, Wu 2013, Liang 2014, Kontani 2014, Guagliardi 1996, Meadows 2014, Nagel 2013, Pennacchio 2010b, Hong 2015, Ashraf 2017a, Solanki 2017, Enugala 2020, Haghighi 2020, Plapp 2021, Guntupalli 2021, Dumont 2018, Shah 2018, Ashraf 2017b, Van Lis 2017, Pony 2020]
- NAD+ (57fold preferred over NADP+); Citrobacter sp. [Tsuji 2016a]
- NAD+ (ADH1 preferrs NAD+ 205fold better than NADP+ as cofactor); Neurospora crassa [Park 2007]
- NAD+ (ADH3 does not react with NADP+); Neurospora crassa [Park 2007]
- NAD+ (Adh3 is strictly dependent on NAD+/NADH, and shows no activity with NADP+/NADPH as cofactor); Oenococcus oeni [Elleuche 2013]
- NAD+ (H255R single mutant exhibits an increased binding affinity toward NADP+ and a concomitant reduction in affinity for NAD+); Pyrococcus furiosus [Campbell 2010]
- NAD+ (NAD+ acts as an activator which induces an active form of the enzyme); Equus caballus [Eklund 1989]
- NAD+ (NAD+ is about 2fold preferred over NADP+); Geobacillus thermodenitrificans [Liu 2009]
- NAD+ (activity with mutants G223D/T224I and G223D/T224I/H225N); Pelophylax perezi [Rosell 2003]
- NAD+ (cofactor binding mode); Saccharomyces cerevisiae [Leskovac 2002]
- NAD+ (dependent); Saccharolobus solfataricus, Sulfolobus sp. [Raia 1996, Giordano 1999, Cannio 1996]
- NAD+ (dependent on); Acetobacter pasteurianus, Rhodococcus ruber, Geobacillus stearothermophilus, Entamoeba histolytica, Thermus sp., Parageobacillus thermoglucosidasius, Sphingomonas sp. A1 [Chinnawirotpisan 2003, Kosjek 2004, Shim 2003, Avila 2002, Hoellrigl 2008, Jeon 2008, Beer 2018]
- NAD+ (dependent on, cofactor binding mechanism and conformation from crystal structure analysis); Geobacillus stearothermophilus [Ceccarelli 2004]
- NAD+ (exclusively NAD+ dependent); Haloferax volcanii [Timpson 2012]
- NAD+ (insertion of an RTX domain from the adenylate cyclase of Bordetella pertussis into a loop near the catalytic active site of the thermostable alcohol dehydrogenase D from Pyrococcus furiosus. The resultant chimera, beta-AdhD, gains the calcium-binding ability of the beta-roll, retains the thermostable activity of AdhD, and exhibits reduced overall alcohol dehydrogenase activity. The addition of calcium to beta-AdhD preferentially inhibits NAD+-dependent activity in comparison to NADP+-dependent activity. Calcium is a competitive inhibitor of AdhD, and the addition of the RTX domain introduces calcium-dependent noncompetitive inhibition to beta-AdhD affecting NAD+-dependent activity); Pyrococcus furiosus [Abdallah 2018]
- NAD+ (kinetics of coenzyme binding in the pH-range 10-12); Equus caballus [Kvassman 1987]
- NAD+ (preferred cofactor); Citrobacter sp. S-77 [Tsuji 2016b]
- NAD+ (preferred over NADP+); Pyrococcus furiosus [Machielsen 2006]
- NAD+ (preferred substrate); Equus caballus [Ryzewski 1977]
- NAD+ (shows NAD+ as the preferred co-factor over NADP+); Thermoplasma acidophilum [Marino-Marmolejo 2009]
- NAD+ (specific for); Candida albicans [Kwak 2014]
- NAD+ (specific for NAD+); Euglena gracilis [Palma-Gutierrez 2008]
- NAD+ (specific for NAD+, no activity with NADP+, pro-R stereospecificity for hydrogen transfer); Flavobacterium frigidimaris [Kazuoka 2007]
- NAD+ (strict requirement for NAD(H) as the coenzyme, no activity with NADP+. The specificity constant value is 6fold higher for NADH than NAD+); Sulfolobus acidocaldarius [Pennacchio 2013a]
- NAD+ (strict requirement for NAD(H) as the coenzyme. Critical role of the D37 residue in discriminating NAD(H) from NADP(H)); Thermus thermophilus [Pennacchio 2008]
- NAD+ (strongly preferred as cofactor); Escherichia coli, Pseudomonas aeruginosa, Klebsiella pneumoniae, Hafnia alvei, Klebsiella oxytoca [Nosova 1997]
- NAD+ (the binding of NAD+ is kinetically limited by a unimolecular isomerization (corresponding to the conformational change) that is controlled by deprotonation of the catalytic zinc-water to produce a negatively-charged zinc-hydroxide, which can attract the positively-charged nicotinamide ring); Equus caballus [Plapp 2010]
- NAD+ (the enzyme transfers the deuteride to the Si-face of NAD+); Sulfolobus acidocaldarius [Pennacchio 2010a]
- NAD+ (the monomer consists of a catalytic and a cofactor-binding domain, the cofactor is bound between 2 domains in a cleft); Aeropyrum pernix [Guy 2003a]
- NAD+ NAD+-plus-acetone-induced conversion; Drosophila melanogaster [Winberg 1988]
- NADH; Cricetulus griseus, Ctenopharyngodon idella, Saccharomyces cerevisiae, Kluyveromyces marxianus, Vicia faba, Suncus murinus, Oryza sativa, Najas marina, Drosophila melanogaster, Drosophila virilis, Drosophila simulans, Drosophila funebris, Drosophila immigrans, Scaptodrosophila lebanonensis, Mus musculus, Homo sapiens, Rattus norvegicus, Saimiri sciureus, Macaca mulatta, Equus caballus, Gallus gallus, Oryctolagus cuniculus, Mesocricetus auratus, Saara hardwickii, Saccharolobus solfataricus, Naja naja, Oncorhynchus mykiss, Coturnix coturnix, Zymomonas mobilis, Chlamydomonas moewusii, Glycine max, Petroselinum crispum, Camellia sinensis, Brassica napus, Zea mays, Triticum turgidum, Triticum monococcum, Hordeum vulgare, Triticum aestivum, Pisum sativum, Avena sativa, Citrullus lanatus, Aspergillus nidulans, Candida sp. (in: Saccharomycetales), Euglena longa, Sporotrichum pulverulentum, Meyerozyma guilliermondii, Schizosaccharomyces pombe, Megalodesulfovibrio gigas, Entamoeba histolytica, Alligator mississippiensis, Crocus sativus, Thermomicrobium roseum, Pseudomonas aeruginosa, Rhodococcus erythropolis, Zygosaccharomyces rouxii, Acinetobacter calcoaceticus, Neurospora crassa, Leifsonia sp., Brevibacterium sp., Cucumis melo, Thermus thermophilus, Sulfurisphaera tokodaii, Ogataea angusta, Carboxydothermus hydrogenoformans, Bombyx mori, Rhodococcus ruber, Geobacillus stearothermophilus, Parageobacillus thermoglucosidasius, Zymomonas mobilis subsp. mobilis, Acetivibrio thermocellus, Thermoanaerobacterium saccharolyticum, Kangiella koreensis, Thermoanaerobacter sp. X514, Thermoanaerobacter ethanolicus, Pyrobaculum calidifontis, Candida albicans, Pyrococcus furiosus, Synechocystis sp. PCC 6803, Arabidopsis thaliana, Geobacillus thermodenitrificans, Escherichia coli [Talbot 1981, Fong 1991, Pessione 1990, Leblova 1989, Keung 1989a, Tong 1988, Van Geyt 1987, Vilageliu 1982, Edenberg 1991, Herrera 1983, Dafeldecker 1986, Woronick 1975, Wagner 1983, Ditlow 1984, Yin 1984, Wagner 1984, Bosron 1983, Bosron 1977, Schneider-Bernloehr 1988, Burnell 1989, Pares 1981, Bosron 1980, Bosron 1979, Dafeldecker 1981a, Dafeldecker 1981b]

References:
[Talbot 1981] Talbot, B.G.; Qureshi, A.A.; Cohen, R.; Thirion, J.P. Purification and properties of two distinct groups of ADH isozymes from Chinese hamster liver (1981), Biochem. Genet., 19, 813-829.
[Fong 1991] Fong, W.P. Isolation and characterization of grass carp (Ctenopharyngodon idellus) liver alcohol dehydrogenase (1991), Comp. Biochem. Physiol. B, 98, 297-302.
[Pessione 1990] Pessione, E.; Pergola, L.; Cavaletto, M.; Giunta, C.; Trotta, A.; Vanni, A. Extraction, purification and characterization of ADH1 from the budding yeast Kluyveromyces marxianus (1990), Ital. J. Biochem., 39, 71-82.
[Leblova 1989] Leblova, S.; El Ahmad, M. Characterization of alcohol dehydrogenase isolated from germinating bean (Vicia faba) seeds (1989), Collect. Czech. Chem. Commun., 54, 2519-2527.
[Keung 1989a] Keung, W.M.; Ho, Y.W.; Fong, W.P.; Lee, C.Y. Isolation and characterization of shrew (Suncus murinus) liver alcohol dehydrogenase (1989), Comp. Biochem. Physiol. B, 93, 169-173.
[Tong 1988] Tong, W.F.; Lin, S.W. Purification and biochemical properties of rice alcohol dehydrogenase (1988), Bot. Bull. Acad. Sin., 29, 245-253.
[Van Geyt 1987] Van Geyt, J.; Jacobs, M.; Triest, L. Characterization of alcohol dehydrogenase in Najas marina L (1987), Aquat. Bot., 28, 129-141.
[Vilageliu 1982] Vilageliu, L.; Juan, E.; Gonzalez-Duarte, R. Determination of some biochemical features of alcohol dehydrogenase from Drosophila melanogaster, Drosophila simulans, Drosophila virilis, Drosophila funebris, Drosophila imigrans and drosophila lebanonensis. Comparison of their properties and estimation of the homology of the ADH enzyme of different species (1982), Adv. Genet. , Dev. , Evol. Drosophila, [Proc. Eur. Drosophila Res. Conf. ] (Lakovaara, S. , ed. ) Plenum N. Y., 7, 237-250.
[Edenberg 1991] Edenberg, H.J.; Brown, C.J.; Carr, L.G.; Ho, W.H.; Hu, M.W. Alcohol dehydrogenase gene expression and cloning of the mouse chi-like ADH (1991), Adv. Exp. Med. Biol., 284, 253-262.
[Herrera 1983] Herrera, E.; Zorzano, A.; Fresneda, V. Comparative kinetics of human and rat liver alcohol dehydrogenase (1983), Biochem. Soc. Trans., 11, 729-730.
[Dafeldecker 1986] Dafeldecker, W.P.; Vallee, B.L. Organ-specific human alcohol dehydrogenase: isolation and characterization of isozymes from testis (1986), Biochem. Biophys. Res. Commun., 134, 1056-1063.
[Woronick 1975] Woronick, C.L. Alcohol dehydrogenase from human liver (1975), Methods Enzymol., 41B, 369-374.
[Wagner 1983] Wagner, F.W.; Burger, A.R.; Vallee, B.L. Kinetic properties of human liver alcohol dehydrogenase: oxidation of alcohols by class I isoenzymes (1983), Biochemistry, 22, 1857-1863.
[Ditlow 1984] Ditlow, C.C.; Holmquist, B.; Morelock, M.M.; Vallee, B.L. Physical and enzymatic properties of a class II alcohol dehydrogenase isozyme of human liver: pi-ADH (1984), Biochemistry, 23, 6363-6368.
[Yin 1984] Yin, S.J.; Bosron, W.F.; Magnes, L.J.; Li, T.K. Human liver alcohol dehydrogenase: purification and kinetic characterization of the beta 2 beta 2, beta 2 beta 1, alpha beta 2, and beta 2 gamma 1 Oriental isoenzymes (1984), Biochemistry, 23, 5847-5853.
[Wagner 1984] Wagner, F.W.; Pares, X.; Holmquist, B.; Vallee, B.L. Physical and enzymatic properties of a class III isozyme of human liver alcohol dehydrogenase: chi-ADH (1984), Biochemistry, 23, 2193-2199.
[Bosron 1983] Bosron, W.F.; Magnes, L.J.; Li, T.K. Kinetic and electrophoretic properties of native and recombined isoenzymes of human liver alcohol dehydrogenase (1983), Biochemistry, 22, 1852-1857.
[Bosron 1977] Bosron, W.F.; Li, T.K. Isolation and characterization of an anodic form of human liver alcohol dehydrogenase (1977), Biochem. Biophys. Res. Commun., 74, 85-91.
[Schneider-Bernloehr 1988] Schneider-Bernloehr, H.; Formicka-Kozlowska, G.; Buehler, R.; Wartburg, J.P.; Zeppezauer, M. Active-site-specific zinc-depleted and reconstituted cobalt(II) human-liver alcohol dehydrogenase. Preparation, characterization and complexation with NADH and trans-4-(N,N-dimethylamino)-cinnamaldehyde (1988), Eur. J. Biochem., 173, 275-280.
[Burnell 1989] Burnell, J.C.; Li, T.K.; Bosron, W.F. Purification and steady-state kinetic characterization of human liver beta 3 beta 3 alcohol dehydrogenase (1989), Biochemistry, 28, 6810-6815.
[Pares 1981] Pares, X.; Vallee, B.L. New human liver alcohol dehydrogenase forms with unique kinetic characteristics (1981), Biochem. Biophys. Res. Commun., 98, 122-130.
[Bosron 1980] Bosron, W.F.; Li, T.K.; Vallee, B.L. New molecular forms of human liver alcohol dehydrogenase: isolation and characterization of ADHIndianapolis (1980), Proc. Natl. Acad. Sci. USA, 77, 5784-5788.
[Bosron 1979] Bosron, W.F.; Li, T.K.; Dafeldecker, W.P.; Vallee, B.L. Human liver pig-alcohol dehydrogenase: kinetic and molecular properties (1979), Biochemistry, 18, 1101-1105.
[Dafeldecker 1981a] Dafeldecker, W.P.; Pares, X.; Vallee, B.L.; Bosron, W.F.; Li, T.K. Simian liver alcohol dehydrogenase: isolation and characterization of isoenzymes from Saimiri sciureus (1981), Biochemistry, 20, 856-861.
[Dafeldecker 1981b] Dafeldecker, W.P.; Meadow, P.E.; Pares, X.; Vallee, B.L. Simian liver alcohol dehydrogenase: isolation and characterization of isoenzymes from Macaca mulatta (1981), Biochemistry, 20, 6729-6734.
[Kvassman 1987] Kvassman, J.; Pettersson, G. Kinetics of coenzyme binding to liver alcohol dehydrogenase in the pH range 10-12 (1987), Eur. J. Biochem., 166, 167-172.
[Eklund 1989] Eklund, H. Coenzyme binding in alcohol dehydrogenase (1989), Biochem. Soc. Trans., 17, 293-296.
[Ryzewski 1977] Ryzewski, C.N.; Pietruszko, R. Horse liver alcohol dehydrogenase SS: purification and characterization of the homogenous isoenzyme (1977), Arch. Biochem. Biophys., 183, 73-82.
[Winberg 1988] Winberg, J.O.; McKinley-McKee, J.S. Drosophila melanogaster alcohol dehydrogenase. Biochemical properties of the NAD+-plus-acetone-induced isoenzyme conversion (1988), Biochem. J., 251, 223-227.
[Ceccarelli 2004] Ceccarelli, C.; Liang, Z.X.; Strickler, M.; Prehna, G.; Goldstein, B.M.; Klinman, J.P.; Bahnson, B.J. Crystal structure and amide H/D exchange of binary complexes of alcohol dehydrogenase from Bacillus stearothermophilus: insight into thermostability and cofactor binding (2004), Biochemistry, 43, 5266-5277.
[Chinnawirotpisan 2003] Chinnawirotpisan, P.; Matsushita, K.; Toyama, H.; Adachi, O.; Limtong, S.; Theeragool, G. Purification and characterization of two NAD-dependent alcohol dehydrogenases (ADHs) induced in the quinoprotein ADH-deficient mutant of Acetobacter pasteurianus SKU1108 (2003), Biosci. Biotechnol. Biochem., 67, 958-965.
[Kosjek 2004] Kosjek, B.; Stampfer, W.; Pogorevc, M.; Goessler, W.; Faber, K.; Kroutil, W. Purification and characterization of a chemotolerant alcohol dehydrogenase applicable to coupled redox reactions (2004), Biotechnol. Bioeng., 86, 55-62.
[Leskovac 2002] Leskovac, V.; Trivic, S.; Pericin, D. The three zinc-containing alcohol dehydrogenases from bakers' yeast, Saccharomyces cerevisiae (2002), FEMS Yeast Res., 2, 481-494.
[Rosell 2003] Rosell, A.; Valencia, E.; Ochoa, W.F.; Fita, I.; Pares, X.; Farres, J. Complete reversal of coenzyme specificity by concerted mutation of three consecutive residues in alcohol dehydrogenase (2003), J. Biol. Chem., 278, 40573-40580.
[Shim 2003] Shim, E.J.; Jeon, S.H.; Kong, K.H. Overexpression, purification, and biochemical characterization of the thermostable NAD-dependent alcohol dehydrogenase from Bacillus stearothermophilus (2003), J. Microbiol. Biotechnol., 13, 738-744.
[Guy 2003a] Guy, J.E.; Isupov, M.N.; Littlechild, J.A. The structure of an alcohol dehydrogenase from the hyperthermophilic archaeon Aeropyrum pernix (2003), J. Mol. Biol., 331, 1041-1051.
[Avila 2002] Avila, E.E.; Martinez-Alcaraz, E.R.; Barbosa-Sabanero, G.; Rivera-Baron, E.I.; Arias-Negrete, S.; Zazueta-Sandoval, R. Subcellular localization of the NAD+-dependent alcohol dehydrogenase in Entamoeba histolytica trophozoites (2002), J. Parasitol., 88, 217-222.
[Nosova 1997] Nosova, T.; Jousimies-Somer, H.; Kaihovaara, P.; Jokelainen, K.; Heine, R.; Salaspuro, M. Characteristics of alcohol dehydrogenases of certain aerobic bacteria representing human colonic flora (1997), Alcohol. Clin. Exp. Res., 21, 489-494.
[Machielsen 2006] Machielsen, R.; Uria, A.R.; Kengen, S.W.; van der Oost, J. Production and characterization of a thermostable alcohol dehydrogenase that belongs to the aldo-keto reductase uperfamily (2006), Appl. Environ. Microbiol., 72, 233-238.
[Kazuoka 2007] Kazuoka, T.; Oikawa, T.; Muraoka, I.; Kuroda, S.; Soda, K. A cold-active and thermostable alcohol dehydrogenase of a psychrotorelant from Antarctic seawater, Flavobacterium frigidimaris KUC-1 (2007), Extremophiles, 11, 257-267.
[Raia 1996] Raia, C.A.; Caruso, C.; Marino, M.; Vespa, N.; Rossi, M. Activation of Sulfolobus solfataricus alcohol dehydrogenase by modification of cysteine residue 38 with iodoacetic acid (1996), Biochemistry, 35, 638-647.
[Giordano 1999] Giordano, A.; Cannio, R.; La Cara, F.; Bartolucci, S.; Rossi, M.; Raia, C.A. Asn249Tyr substitution at the coenzyme binding domain activates Sulfolobus solfataricus alcohol dehydrogenase and increases its thermal stability. (1999), Biochemistry, 38, 3043-3054.
[Cannio 1996] Cannio, R.; Fiorentino, G.; Carpinelli, P.; Rossi, M.; Bartolucci, S. Cloning and overexpression in Escherichia coli of the genes encoding NAD-dependent alcohol dehydrogenase from two Sulfolobus species (1996), J. Bacteriol., 178, 301-305.
[Ammendola 1995] Ammendola, S.; Raucci, G.; Incani, O.; Mele, A.; Tramontano, A.; Wallace, A. Replacing the glutamate ligand in the structural zinc site of Sulfolobus solfataricus alcohol dehydrogenase with a cysteine decreases thermostability. (1995), Protein Eng., 8, 31-37.
[Pennacchio 2008] Pennacchio, A.; Pucci, B.; Secundo, F.; La Cara, F.; Rossi, M.; Raia, C.A. Purification and characterization of a novel recombinant highly enantioselective short-chain NAD(H)-dependent alcohol dehydrogenase from Thermus thermophilus (2008), Appl. Environ. Microbiol., 74, 3949-3958.
[Park 2007] Park, Y.C.; San, K.Y.; Bennett, G.N. Characterization of alcohol dehydrogenase 1 and 3 from Neurospora crassa FGSC2489 (2007), Appl. Microbiol. Biotechnol., 76, 349-356.
[Jelski 2008a] Jelski, W.; Zalewski, B.; Szmitkowski, M. The activity of class I, II, III, and IV alcohol dehydrogenase (ADH) isoenzymes and aldehyde dehydrogenase (ALDH) in liver cancer (2008), Digest. Dis. Sci., 53, 2550-2555.
[Jelski 2008c] Jelski, W.; Szmitkowski, M. Alcohol dehydrogenase (ADH) and aldehyde dehydrogenase (ALDH) in the cancer diseases (2008), Clin. Chim. Acta, 395, 1-5.
[Peng 2008] Peng, H.; Wu, G.; Shao, W. The aldehyde/alcohol dehydrogenase (AdhE) in relation to the ethanol formation in Thermoanaerobacter ethanolicus JW200 (2008), Anaerobe, 14, 125-127.
[Zhao 2009] Zhao, Q.; Hou, Y.; Gong, G.H.; Yu, M.A.; Jiang, L.; Liao, F. Characterization of alcohol dehydrogenase from permeabilized brewers yeast cells immobilized on the derived attapulgite nanofibers (2009), Appl. Biochem. Biotechnol., 160, 2287-2299.
[Hoellrigl 2008] Hoellrigl, V.; Hollmann, F.; Kleeb, A.C.; Buehler, K.; Schmid, A. TADH, the thermostable alcohol dehydrogenase from Thermus sp. ATN1: a versatile new biocatalyst for organic synthesis (2008), Appl. Microbiol. Biotechnol., 81, 263-273.
[Plapp 2010] Plapp, B.V. Conformational changes and catalysis by alcohol dehydrogenase (2010), Arch. Biochem. Biophys., 493, 3-12.
[Staab 2008] Staab, C.A.; Hellgren, M.; Hoeoeg, J.O. Medium- and short-chain dehydrogenase/reductase gene and protein families: Dual functions of alcohol dehydrogenase 3: implications with focus on formaldehyde dehydrogenase and S-nitrosoglutathione reductase activities (2008), Cell. Mol. Life Sci., 65, 3950-3960.
[Bergman 2008] Bergman, T.; Zhang, K.; Palmberg, C.; Joernvall, H.; Auld, D.S. Zinc binding to peptide analogs of the structural zinc site in alcohol dehydrogenase: implications for an entatic state (2008), Cell. Mol. Life Sci., 65, 4019-4027.
[Pal 2009] Pal, S.; Park, D.H.; Plapp, B.V. Activity of yeast alcohol dehydrogenases on benzyl alcohols and benzaldehydes: characterization of ADH1 from Saccharomyces carlsbergensis and transition state analysis (2009), Chem. Biol. Interact., 178, 16-23.
[Miyawaki 2008] Miyawaki, O.; Ma, G.; Horie, T.; Hibi, A.; Ishikawa, T.; Kimura, S. Thermodynamic, kinetic, and operational stabilities of yeast alcohol dehydrogenase in sugar and compatible osmolyte solutions (2008), Enzyme Microb. Technol., 43, 495-499.
[Cea 2009] Cea, G.; Wilson, L.; Bolivar, J.; Markovits, A.; Illanes, A. Effect of chain length on the activity of free and immobilized alcohol dehydrogenase towards aliphatic alcohols (2009), Enzyme Microb. Technol., 44, 135-138.
[Barzegar 2009] Barzegar, A.; Moosavi-Movahedi, A.; Pedersen, J.; Miroliaei, M. Comparative thermostability of mesophilic and thermophilic alcohol dehydrogenases: Stability-determining roles of proline residues and loop conformations (2009), Enzyme Microb. Technol., 45, 73-79.
[Jelski 2009] Jelski, W.; Orywal, K.; Panek, B.; Gacko, M.; Mroczko, B.; Szmitkowski, M. The activity of class I, II, III and IV of alcohol dehydrogenase (ADH) isoenzymes and aldehyde dehydrogenase (ALDH) in the wall of abdominal aortic aneurysms (2009), Exp. Mol. Pathol., 87, 59-62.
[Pennacchio 2009] Pennacchio, A.; Esposito, L.; Zagari, A.; Rossi, M.; Raia, C.A. Role of Tryptophan 95 in substrate specificity and structural stability of Sulfolobus solfataricus alcohol dehydrogenase (2009), Extremophiles, 13, 751-761.
[Carvalho 2009] Carvalho, E.; Solferini, V.; Matioli, S. Alcohol dehydrogenase activities and ethanol tolerance in Anastrepha (Diptera, Tephritidae) fruit-fly species and their hybrids (2009), Genet. Mol. Biol., 32, 177-185.
[Devi 2009] Devi, P.G.; Chakraborty, P.K.; Dasgupta, D. Inhibition of a Zn(II)-containing enzyme, alcohol dehydrogenase, by anticancer antibiotics, mithramycin and chromomycin A3 (2009), J. Biol. Inorg. Chem., 14, 347-359.
[Jeon 2008] Jeon, Y.J.; Fong, J.C.; Riyanti, E.I.; Neilan, B.A.; Rogers, P.L.; Svenson, C.J. Heterologous expression of the alcohol dehydrogenase (adhI) gene from Geobacillus thermoglucosidasius strain M10EXG (2008), J. Biotechnol., 135, 127-133.
[Palma-Gutierrez 2008] Palma-Gutierrez, H.; Rodriguez-Zavala, J.; Jasso-Chavez, R.; Moreno-Sanchez, R.; Saavedra, E. Gene cloning and biochemical characterization of an alcohol dehydrogenase from Euglena gracilis (2008), J. Eukaryot. Microbiol., 55, 554-561.
[Haseba 2008] Haseba, T.; Sugimoto, J.; Sato, S.; Abe, Y.; Ohno, Y. Phytophenols in whisky lower blood acetaldehyde level by depressing alcohol metabolism through inhibition of alcohol dehydrogenase 1 (class I) in mice (2008), Metab. Clin. Exp., 57, 1753-1759.
[Marino-Marmolejo 2009] Marino-Marmolejo, E.N.; De Leon-Rodriguez, A.; de la Rosa, A.P.; Santos, L. Heterologous expression and characterization of an alcohol dehydrogenase from the archeon Thermoplasma acidophilum (2009), Mol. Biotechnol., 42, 61-67.
[Kollock 2008] Kollock, R.; Frank, H.; Seidel, A.; Meinl, W.; Glatt, H. Oxidation of alcohols and reduction of aldehydes derived from methyl- and dimethylpyrenes by cDNA-expressed human alcohol dehydrogenases (2008), Toxicology, 245, 65-75.
[Yanai 2009] Yanai, H.; Doi, K.; Ohshima, T. Sulfolobus tokodaii ST0053 produces a novel thermostable, NAD-dependent medium-chain alcohol dehydrogenase (2009), Appl. Environ. Microbiol., 75, 1758-1763.
[Pennacchio 2013a] Pennacchio, A.; Sannino, V.; Sorrentino, G.; Rossi, M.; Raia, C.A.; Esposito, L. Biochemical and structural characterization of recombinant short-chain NAD(H)-dependent dehydrogenase/reductase from Sulfolobus acidocaldarius highly enantioselective on diaryl diketone benzil (2013), Appl. Microbiol. Biotechnol., 97, 3949-3964.
[Pennacchio 2010a] Pennacchio, A.; Giordano, A.; Pucci, B.; Rossi, M.; Raia, C.A. Biochemical characterization of a recombinant short-chain NAD(H)-dependent dehydrogenase/reductase from Sulfolobus acidocaldarius (2010), Extremophiles, 14, 193-204.
[Giordano 2003] Giordano, A.; Raia, C.A. Steady-state fluorescence properties of S. solfataricus alcohol dehydrogenase and its selenomethionyl derivative (2003), J. Fluoresc., 13, 17-24.
[Giordano 2004] Giordano, A.; Russo, C.; Raia, C.A.; Kuznetsova, I.M.; Stepanenko, O.V.; Turoverov, K.K. Highly UV-absorbing complex in selenomethionine-substituted alcohol dehydrogenase from Sulfolobus solfataricus (2004), J. Proteome Res., 3, 613-620.
[Suwannarangsee 2012] Suwannarangsee, S.; Kim, S.; Kim, O.C.; Oh, D.B.; Seo, J.W.; Kim, C.H.; Rhee, S.K.; Kang, H.A.; Chulalaksananukul, W.; Kwon, O. Characterization of alcohol dehydrogenase 3 of the thermotolerant methylotrophic yeast Hansenula polymorpha (2012), Appl. Microbiol. Biotechnol., 96, 697-709.
[Elleuche 2013] Elleuche, S.; Fodor, K.; Klippel, B.; von der Heyde, A.; Wilmanns, M.; Antranikian, G. Structural and biochemical characterisation of a NAD+-dependent alcohol dehydrogenase from Oenococcus oeni as a new model molecule for industrial biotechnology applications (2013), Appl. Microbiol. Biotechnol., 97, 8963-8975.
[Kawano 2011] Kawano, S.; Yano, M.; Hasegawa, J.; Yasohara, Y. Purification and characterization of an NADH-dependent alcohol dehydrogenase from Candida maris for the synthesis of optically active 1-(pyridyl)ethanol derivatives (2011), Biosci. Biotechnol. Biochem., 75, 1055-1060.
[Zhou 2013] Zhou, S.; Zhang, S.C.; Lai, D.Y.; Zhang, S.L.; Chen, Z.M. Biocatalytic characterization of a short-chain alcohol dehydrogenase with broad substrate specificity from thermophilic Carboxydothermus hydrogenoformans (2013), Biotechnol. Lett., 35, 359-365.
[Cederlund 2011] Cederlund, E.; Hedlund, J.; Hjelmqvist, L.; Jonsson, A.; Shafqat, J.; Norin, A.; Keung, W.M.; Persson, B.; Joernvall, H. Characterization of new medium-chain alcohol dehydrogenases adds resolution to duplications of the class I/III and the sub-class I genes (2011), Chem. Biol. Interact., 191, 8-13.
[Orywal 2011] Orywal, K.; Jelski, W.; Zdrodowski, M.; Szmitkowski, M. The activity of class I, II, III and IV alcohol dehydrogenase isoenzymes and aldehyde dehydrogenase in cervical cancer (2011), Clin. Biochem., 44, 1231-1234.
[Kube 2006] Kube, J.; Brokamp, C.; Machielsen, R.; van der Oost, J.; Maerkl, H. Influence of temperature on the production of an archaeal thermoactive alcohol dehydrogenase from Pyrococcus furiosus with recombinant Escherichia coli (2006), Extremophiles, 10, 221-227.
[Wang 2011] Wang, N.; Shi, H.; Yao, Q.; Zhou, Y.; Kang, L.; Chen, H.; Chen, K. Cloning, expression and characterization of alcohol dehydrogenases in the silkworm Bombyx mori (2011), Genet. Mol. Biol., 34, 240-243.
[Giersberg 2012] Giersberg, M.; Degelmann, A.; Bode, R.; Piontek, M.; Kunze, G. Production of a thermostable alcohol dehydrogenase from Rhodococcus ruber in three different yeast species using the Xplor2 transformation/expression platform (2012), J. Ind. Microbiol. Biotechnol., 39, 1385-1396.
[Komatsu 2011] Komatsu, S.; Deschamps, T.; Thibaut, D.; Hiraga, S.; Kato, M.; Chiba, M.; Hashiguchi, A.; Tougou, M.; Shimamura, S.; Yasue, H. Characterization of a novel flooding stress-responsive alcohol dehydrogenase expressed in soybean roots (2011), Plant Mol. Biol., 77, 309-322.
[Pennacchio 2013b] Pennacchio, A.; Rossi, M.; Raia, C.A. Synthesis of cinnamyl alcohol from cinnamaldehyde with Bacillus stearothermophilus alcohol dehydrogenase as the isolated enzyme and in recombinant E. coli cells (2013), Appl. Biochem. Biotechnol., 170, 1482-1490.
[Timpson 2012] Timpson, L.M.; Liliensiek, A.K.; Alsafadi, D.; Cassidy, J.; Sharkeym M.A.; Liddell, S.; Allers, T.; Paradisi, F. A comparison of two novel alcohol dehydrogenase enzymes (ADH1 and ADH2) from the extreme halophile Haloferax volcanii (2012), Appl. Microbiol. Biotechnol., 97, 195-203.
[Wu 2013] Wu, X.; Zhang, C.; Orita, I.; Imanaka, T.; Fukui, T.; Xing, X.H. Thermostable alcohol dehydrogenase from Thermococcus kodakarensis KOD1 for enantioselective bioconversion of aromatic secondary alcohols (2013), Appl. Environ. Microbiol., 79, 2209-2217.
[Liang 2014] Liang, J.J.; Zhang, M.L.; Ding, M.; Mai, Z.M.; Wu, S.X.; Du, Y.; Feng, J.X. Alcohol dehydrogenases from Kluyveromyces marxianus: heterologous expression in Escherichia coli and biochemical characterization (2014), BMC Biotechnol., 14, 45.
[Kontani 2014] Kontani, A.; Masuda, M.; Matsumura, H.; Nakamura, N.; Yohda, M.; Ohno, H. A bioanode using thermostable alcohol dehydrogenase for an ethanol biofuel cell operating at high temperatures (2014), Electroanalysis, 26, 682-686.
[Guagliardi 1996] Guagliardi, A.; Martino, M.; Iaccarino, I.; De Rosa, M.; Rossi, M.; Bartolucci, S. Purification and characterization of the alcohol dehydrogenase from a novel strain of Bacillus stearothermophilus growing at 70°C (1996), Int. J. Biochem. Cell Biol., 28, 239-246.
[Meadows 2014] Meadows, C.W.; Tsang, J.E.; Klinman, J.P. Picosecond-resolved fluorescence studies of substrate and cofactor-binding domain mutants in a thermophilic alcohol dehydrogenase uncover an extended network of communication (2014), J. Am. Chem. Soc., 136, 14821-14833.
[Nagel 2013] Nagel, Z.D.; Cun, S.; Klinman, J.P. Identification of a long-range protein network that modulates active site dynamics in extremophilic alcohol dehydrogenases (2013), J. Biol. Chem., 288, 14087-14097.
[Pennacchio 2010b] Pennacchio, A.; Giordano, A.; Esposito, L.; Langella, E.; Rossi, M.; Raia, C.A. Insight into the stereospecificity of short-chain thermus thermophilus alcohol dehydrogenase showing pro-S hydride transfer and prelog enantioselectivity (2010), Protein Pept. Lett., 17, 437-443.
[Hong 2015] Hong, S.H.; Ngo, H.P.; Kang, L.W.; Oh, D.K. Characterization of alcohol dehydrogenase from Kangiella koreensis and its application to production of all-trans-retinol (2015), Biotechnol. Lett., 37, 849-856.
[Tsuji 2016a] Tsuji, K.; Yoon, K.S.; Ogo, S. Biochemical characterization of a bifunctional acetaldehyde-alcohol dehydrogenase purified from a facultative anaerobic bacterium Citrobacter sp. S-77 (2016), J. Biosci. Bioeng., 121, 253-258.
[Ashraf 2017a] Ashraf, R.; Rashid, N.; Kanai, T.; Imanaka, T.; Akhtar, M. Pcal_1311, an alcohol dehydrogenase homologue from Pyrobaculum calidifontis, displays NADH-dependent high aldehyde reductase activity (2017), Extremophiles, 21, 1101-1110.
[Kwak 2014] Kwak, M.K.; Ku, M.; Kang, S.O. NAD+-linked alcohol dehydrogenase 1 regulates methylglyoxal concentration in Candida albicans (2014), FEBS Lett., 588, 1144-1153 .
[Tsuji 2016b] Tsuji, K.; Yoon, K.S.; Ogo, S. Biochemical characterization of a bifunctional acetaldehyde-alcohol dehydrogenase purified from a facultative anaerobic bacterium Citrobacter sp. S-77 (2016), J. Biosci. Bioeng., 121, 253-258 .
[Abdallah 2018] Abdallah, W.; Solanki, K.; Banta, S. Insertion of a calcium-responsive beta-roll domain into a thermostable alcohol dehydrogenase enables tunable control over cofactor selectivity (2018), ACS Catal., 8, 1602-1613 .
[Campbell 2010] Campbell, E.; Wheeldon, I.; Banta, S. Broadening the cofactor specificity of a thermostable alcohol dehydrogenase using rational protein design introduces novel kinetic transient behavior (2010), Biotechnol. Bioeng., 107, 763-774 .
[Beer 2018] Beer, B.; Pick, A.; Doering, M.; Lommes, P.; Sieber, V. Substrate scope of a dehydrogenase from Sphingomonas species A1 and its potential application in the synthesis of rare sugars and sugar derivatives (2018), Microb. Biotechnol., 11, 747-758 .
[Solanki 2017] Solanki, K.; Abdallah, W.; Banta, S. Engineering the cofactor specificity of an alcohol dehydrogenase via single mutations or insertions distal to the 2'-phosphate group of NADP(H) (2017), Protein Eng. Des. Sel., 30, 373-380 .
[Enugala 2020] Enugala, T.; Morato, M.; Kamerlin, S.; Widersten, M. The role of substrate-coenzyme crosstalk in determining turnover rates in Rhodococcus ruber alcohol dehydrogenase (2020), ACS Catal., 10, 9115-9128 .
[Haghighi 2020] Haghighi, O.; Moradi, M. In silico study of the structure and ligand interactions of alcohol dehydrogenase from cyanobacterium Synechocystis sp. PCC 6803 as a key enzyme for biofuel production (2020), Appl. Biochem. Biotechnol., 192, 1346-1367 .
[Plapp 2021] Plapp, B.; Subramanian, R. Alternative binding modes in abortive NADH-alcohol complexes of horse liver alcohol dehydrogenase (2021), Arch. Biochem. Biophys., 701, 108825 .
[Guntupalli 2021] Guntupalli, S.R.; Li, Z.; Chang, L.; Plapp, B.V.; Subramanian, R. Cryo-electron microscopy structures of yeast alcohol dehydrogenase (2021), Biochemistry, 60, 663-677 .
[Dumont 2018] Dumont, S.; Bykova, N.V.; Khaou, A.; Besserour, Y.; Dorval, M.; Rivoal, J. Arabidopsis thaliana alcohol dehydrogenase is differently affected by several redox modifications (2018), PLoS ONE, 13, e0204530 .
[Shah 2018] Shah, S.; Agera, R.; Sharma, P.; Sunder, A.; Bajwa, H.; James, H.; Gaikaiwari, R.; Wangikar, P. Development of biotransformation process for asymmetric reduction with novel anti-Prelog NADH-dependent alcohol dehydrogenases (2018), Process Biochem., 70, 71-78 .
[Ashraf 2017b] Ashraf, R.; Rashid, N.; Basheer, S.; Aziz, I.; Akhtar, M. Glutathione-dependent formaldehyde dehydrogenase homolog from Bacillus subtilis strain R5 is a propanol-preferring alcohol dehydrogenase (2017), Biochemistry, 82, 13-23 .
[Van Lis 2017] Van Lis, R.; Popek, M.; Coute, Y.; Kosta, A.; Drapier, D.; Nitschke, W.; Atteia, A. Concerted up-regulation of aldehyde/alcohol dehydrogenase (ADHE) and starch in Chlamydomonas reinhardtii increases survival under dark anoxia (2017), J. Biol. Chem., 292, 2395-2410 .
[Liu 2009] Liu, X.; Dong, Y.; Zhang, J.; Zhang, A.; Wang, L.; Feng, L. Two novel metal-independent long-chain alkyl alcohol dehydrogenases from Geobacillus thermodenitrificans NG80-2 (2009), Microbiology, 155, 2078-2085 .
[Pony 2020] Pony, P.; Rapisarda, C.; Terradot, L.; Marza, E.; Fronzes, R. Filamentation of the bacterial bi-functional alcohol/aldehyde dehydrogenase AdhE is essential for substrate channeling and enzymatic regulation (2020), Nat. Commun., 11, 1426 .